CMP-3-deoxy-D-manno-octulosonate biosynthesis in Yersinia pestis bv. Antiqua (strain Antiqua)

Class: Nucleotide-sugar biosynthesis

Sub-pathway: CMP-3-deoxy-D-manno-octulosonate from 3-deoxy-D-manno-octulosonate and CTP
Step 1 of 1: 3-deoxy-manno-octulosonate cytidylyltransferase, gene kdsB (YPA_0694), UniProt Q1CA60, EC 2.7.7.38
  3-deoxy-alpha-D-manno-oct-2-ulosonate + CTP = CMP-3-deoxy-beta-D-manno-octulosonate + diphosphate [RHEA:23448]
  Location: Cytoplasm
  Function: Activates KDO (a required 8-carbon sugar) for incorporation into bacterial lipopolysaccharide in Gram-negative bacteria.
  Evidence for the pathway: by sequence model
